Pathway figure: Pathways of melatonin synthesis from tryptophan in animals and plants
Paper: Phytomelatonin: Assisting Plants to Survive and Thrive. Russel J. Reiter, et al. Molecules. 2015 Apr;20(4):7396-7437. PMC6272735, F11

Caption: Pathways of melatonin synthesis from tryptophan in animals and plants. The first two steps in the pathway, i.e., hydroxylation and decarboxylation, are reversed in plants relative to animals. The last two steps are the same.
